Tis7-Sin3-Hdac1-Ncor1-Sap30 complex
Organism: Mus musculus
Source: CORUM 5.0

Subunits:
1. Hdac1
2. Ifrd1
3. Ncor1
4. Sap30
5. Sin3b